NFKB: At the Borders of Autoimmunity and Inflammation
NF-κB: At the Borders of Autoimmunity and Inflammation. Laura Barnabei, et al. Front Immunol. 2021;12:716469. PMC8381650, F4

Regulation of NF-κB activation in four different pathways implicated in immune tolerance. TNFR: Upon binding of TNFα, the TNFR1 receptor trimerizes resulting in the recruitment of TRADD to the death domain (DD) of the receptors cytoplasmic tail. RIP1 is recruited through TRADD and TNFR1 through homotypic DD interactions. High affinity binding of TRAF2 trimers to TRADD is augmented by TRAF2/RIP1 interactions. TRAF2 trimers recruit cIAP1/2, which in turn recruit the LUBAC complex (HOIP, HOIL-1 and SHARPIN), while RIP1 mediates recruitment of TAK1 and the IKK complex through NEMO. This signaling complex (complex I) signals to NF-κB by recruiting in proximity TAK1 and the IKK complex supporting phosphorylation and activation of IKK. The ubiquitin ligase cIAP1/2 and LUBAC may facilitate TAK1 and IKK activation through production of linear and/or K63 linked ubiquitination. Then, activated IKK phosphorylates IκBα leading its ubiquitination and degradation and nuclear translocation of p65:p50 NF-κB complexes. DNA bound canonical NF-κB induces transcription of immune response genes as well as genes that protect the cell from TNF induced cell death. IL1R/TLRs: Despite differences in their extracellular domains, the IL-1 receptor (IL-1R) and TLRs contain a common cytoplasmic motif termed the Toll/IL-1R (TIR) homology domain, which is required for activation of NF-κB signaling pathways. IL-1R- and TLR-mediated NF-κB activation is initiated by the recruitment of MyD88 to the TIR. MyD88 is a scaffold protein that recruits the death domain-containing protein IRAK-1, IRAK-2, IRAK-4, and the ubiquitin protein ligase (E3) TRAF6. IRAK-4 and TRAF6 are essential signaling components of IL-1R- and TLR-mediated MAPK and NF-κB activation. IRAK-1 also plays an important role in IL-1R/TLR signaling in order to induce IKK activation and subsequently IκB activation and NF-κB nuclear translocation. TCR/BCR: In response to TCR or BCR triggering, phosphorylation of CARD11 (CARMA1) by PKC-θ or PKC-β on different Serine residues of its linker domain modifies its conformation allowing its association with a constitutively associated dimer formed by BCL10 and MALT1, leading to the assembly of the CBM complex. The formation of this complex constitutes one of the important steps towards NF-κB stimulation following TCR/BCR engagement. In turn, this complex activates the IκB kinase (IKK) responsible for the phosphorylation of the inhibitory factors IκBα and their subsequent degradation, allowing activation and nuclear translocation of NF-κB followed by transcription of its target genes. In addition to its scaffold function during NF-κB signaling, the paracaspase MALT1 exerts a proteolytic activity to ensure the regulation of NF-κB activation. NOD2: NOD2 immune function drive a higher incidence of autoimmune diseases such as Crohn’s disease. NOD2-mediated signaling relies on RIP2. RIP2 recruits a number of signaling regulators to the NOD2-associated protein complex, including several ubiquitin E3 ligases such as XIAP, c-IAP1/2, Pellino3, and LUBAC, which promote diverse ubiquitination of RIP2. XIAP is a critical ubiquitin ligase in the NOD2-RIP2 inflammatory pathway and promotes NEMO/IKK- mediated NF-κB activation.

Automatic matches of the figure's words to Homo sapiens gene names (unchecked): TRAF2, TRAF5, TRADD, TRAF6, BCR, ZAP70, SYK, LYN, LCK, MALT1, CARD11, BCL10, OTULIN, MYD88, IRAK4, C2, XIAP, IRAK1, NOD2
